Organism: Bos taurus
Type: enzyme
General function: Involved in sugar binding

## Associated metabolites
Sucrose

Protein: Dectin-2 beta isoform (gene CLEC6A, UniProt Q3LUH1, BMDBP02028)